Pathway figure: A model of MMP-9 sorting and trafficking in activated macrophages
Paper: Classically Activated Macrophages Use Stable Microtubules for Matrix Metalloproteinase-9 (MMP-9) Secretion. Raed Hanania, et al. J Biol Chem. 2012 Mar 9;287(11):8468-8483. PMC3318683, F12
Text mining of the figure suggests these Homo sapiens genes: RAB27A, CD63, LAMP1

Caption: A model of MMP-9 sorting and trafficking in activated macrophages. Activated macrophages exhibit increased levels of stable cytoplasmic MTs with increased production and trafficking of MMP-9. MMP-9 is processed through the biosynthetic pathway and is sorted in discrete vesicular organelles that contain calreticulin and PDI and do not colocalize with markers of neutrophil tertiary granules or intracellular degradation. Shown are MMP-9 vesicles being trafficked along stabilized MTs by the molecular motors kinesin 5B and 3B.
